A KEGG ortholog group

This ortholog is transcription factor E4F1 / E3 ubiquitin-protein ligase.
KEGG ortholog K22401
EC: 2.3.2.27

Genes in model organisms:
* Homo sapiens (human): E4F1
* Mus musculus (house mouse): E4f1
* Rattus norvegicus (rat): E4f1
